Pathway figure: ROS generation in innate immune signaling
Paper: Speculations on the activation of ROS generation in C. elegans innate immune signaling. Ransome van der Hoeven, et al. Worm. 2012 Jul 1;1(3):160-163. PMC3670408, F1
Candidate Caenorhabditis elegans genes, from OCR of the figure and alias matching: egl-30, egl-8, dkf-2, tpa-1, tir-1

Caption: Figure 1. Hypothetical model depicting the activation of Ce-Duox1/BLI-3 and the p38 MAPK pathway in C. elegans during infection.
